Serine/threonine-protein kinase PRKY (gene PRKY, UniProt O43930, HMDBP01399)

Organism: Homo sapiens
General function: Involved in protein kinase activity
Specific function: ATP + a protein = ADP + a phosphoprotein
Domains: Pkinase (PF00069)

Associated metabolites:
Cyclic AMP; Adenosine triphosphate; ADP

Gene Ontology:
Function: protein serine/threonine kinase activity; protein kinase activity; transferase activity; binding; catalytic activity; transferase activity, transferring phosphorus-containing groups; kinase activity; nucleoside binding; purine nucleoside binding; adenyl nucleotide binding; adenyl ribonucleotide binding; atp binding
Process: protein amino acid phosphorylation; metabolic process; cellular metabolic process; phosphorylation; phosphorus metabolic process; phosphate metabolic process

References:
PMID 15489334, PMID 9302280, PMID 9154127